Transcription factor: USF2 (upstream transcription factor 2, c-fos interacting)
Species: Homo sapiens
Database: TRRUST v2
Content: regulatory links found by sentence-based text mining and checked by hand

Activated targets (25):
- ABCA1 (ATP binding cassette subfamily A member 1): PMID 11861672
- APC (APC regulator of Wnt signaling pathway): PMID 11241666
- APOA5 (apolipoprotein A5): PMID 18572192, 15684402
- ATP5F1A (ATP synthase F1 subunit alpha): PMID 10434034
- B2M (beta-2-microglobulin): PMID 12480693
- CD2 (CD2 molecule): PMID 7929376
- CEACAM1 (CEA cell adhesion molecule 1): PMID 8055923
- CEACAM5 (CEA cell adhesion molecule 5): PMID 7876096
- CTSD (cathepsin D): PMID 9731700
- CXCR2 (C-X-C motif chemokine receptor 2): PMID 10229837
- CXCR4 (C-X-C motif chemokine receptor 4): PMID 10229837
- FMR1 (fragile X messenger ribonucleoprotein 1): PMID 11058604, 15175277
- HMOX1 (heme oxygenase 1): PMID 15242350
- HOXB4 (homeobox B4): PMID 12791656, 11085749
- IGF2R (insulin like growth factor 2 receptor): PMID 12857727
- P4HA1 (prolyl 4-hydroxylase subunit alpha 1): PMID 16488890
- PDX1 (pancreatic and duodenal homeobox 1): PMID 10393088
- PF4 (platelet factor 4): PMID 15187018
- PIGR (polymeric immunoglobulin receptor): PMID 14644095, 15864740
- SLC19A1 (solute carrier family 19 member 1): PMID 15214842
- TGFB1 (transforming growth factor beta 1): PMID 14757763, 15184388
- TGFB2 (transforming growth factor beta 2): PMID 11776974, 8943301
- THBS1 (thrombospondin 1): PMID 15184388
- TOP3A (DNA topoisomerase III alpha): PMID 11557042
- TRAP: PMID 12663664

Repressed targets (2):
- CYP19A1 (cytochrome P450 family 19 subfamily A member 1): PMID 12917334
- ASCL2 (achaete-scute family bHLH transcription factor 2): PMID 12917334

Targets reported both ways (1):
- TERT (telomerase reverse transcriptase): PMID 12970752, 12941894, 12044867

Targets, direction not stated (19):
- MYH9 (myosin heavy chain 9): PMID 11467950
- CTSB (cathepsin B): PMID 14669984, 15276216
- PTPN6 (protein tyrosine phosphatase non-receptor type 6): PMID 12071971
- APOA2 (apolipoprotein A2): PMID 9880489
- LIPC (lipase C, hepatic type): PMID 19416648
- PTGS2 (prostaglandin-endoperoxide synthase 2): PMID 12057991
- HIF1A (hypoxia inducible factor 1 subunit alpha): PMID 23991099
- TCN2 (transcobalamin 2): PMID 9774437
- POU2F1 (POU class 2 homeobox 1): PMID 18845576
- BRCA2 (BRCA2 DNA repair associated): PMID 10557089
- FCER1A (Fc epsilon receptor Ia): PMID 11180124
- NR5A1 (nuclear receptor subfamily 5 group A member 1): PMID 18165439
- CFTR (CF transmembrane conductance regulator): PMID 23560079
- ASPH (aspartate beta-hydroxylase): PMID 19087304
- FBP1 (fructose-bisphosphatase 1): PMID 11023824
- PKLR (pyruvate kinase L/R): PMID 7852331
- BRCA1 (BRCA1 DNA repair associated): PMID 14502648
- EPAS1 (endothelial PAS domain protein 1): PMID 23991099
- SF1 (splicing factor 1): PMID 18165439
